Quillaic acid 3-O-alpha-L-rhamnosyl-1,3-(beta-D-galactosyl-1,2)-beta-D-glucuronide-28-O-beta-D-fucoside
KEGG compound C22657
Also called: Quillaic acid 3-O-alpha-L-Rha-(1->3)-[beta-D-Gal-(1->2)]-beta-D-GlcA-28-O-beta-D-Fuc

Properties:
Formula: C54H84O24
Exact mass: 1116.5353
Mol weight: 1117.23

Reactions:
Quillaic acid 3-O-alpha-L-rhamnosyl-1,3-(beta-D-galactosyl-1,2)-beta-D-glucuronide <=> Quillaic acid 3-O-alpha-L-rhamnosyl-1,3-(beta-D-galactosyl-1,2)-beta-D-glucuronide-28-O-beta-D-fucoside (R13156)
Quillaic acid 3-O-alpha-L-rhamnosyl-1,3-(beta-D-galactosyl-1,2)-beta-D-glucuronide-28-O-beta-D-fucoside + UDP-L-rhamnose <=> Quillaic acid 3-O-alpha-L-rhamnosyl-1,3-(beta-D-galactosyl-1,2)-beta-D-glucuronide-28-O-alpha-L-rhamnosyl-1,2-beta-D-fucoside + UDP (R13158, EC 2.4.1.-)

Pathways:
Biosynthesis of various plant secondary metabolites (map00999)

Cross-references:
PubChem: 497620016
